MNXR109165: 11beta-hydroxyprogesterone,NADPH-hemoprotein reductase:oxygen oxidoreductase (17alpha-hydroxylating)

Reaction: 11beta-hydroxyprogesterone (MNXM1369116) + [Reduced NADPH---hemoprotein reductase] (MNXM728239) + O2 (MNXM735438) = [Oxidized NADPH---hemoprotein reductase] (MNXM729103) + 21-deoxycortisol (MNXM734569) + H2O (WATER)
Not balanced or not checked.
EC numbers: 1.14.14.19 (steroid 17alpha-monooxygenase)

The same reaction in each source database:
- KEGG R04852 (11beta-hydroxyprogesterone,NADPH-hemoprotein reductase:oxygen oxidoreductase (17alpha-hydroxylating)): 21-Deoxycortisol + [Oxidized NADPH---hemoprotein reductase] + H2O <=> 11beta-Hydroxyprogesterone + [Reduced NADPH---hemoprotein reductase] + Oxygen
